# References for The Legionella Major-Outer Membrane Protein (LM-OMP) Family (TC 1.B.57)

Khemiri, A., T. Jouenne, and P. Cosette. (2008). Presence in Legionella pneumophila of a mammalian-like mitochondrial permeability transition pore? FEMS Microbiol. Lett. 278: 171-176.